# G-2 and S-phase expressed protein 1
KEGG ortholog K10129
Symbol: GTSE1, B99

Pathways
- p53 signaling pathway (map04115)

Genes in model organisms
- Homo sapiens (human): GTSE1
- Mus musculus (house mouse): Gtse1
- Rattus norvegicus (rat): Gtse1
- Danio rerio (zebrafish): gtse1

References
- Monte M et al. Cloning, chromosome mapping and functional characterization of a human homologue of murine gtse-1 (B99) gene. Gene 254:229-36 (2000) PMID:10974554
